# Burkitt's lymphoma
Organism: Homo sapiens
Source: UniProt tissue, tissue

Members (4):
- APOBEC3A, BAX, BCAT1, NDOR1